Possible Homo sapiens genes, matched automatically to the figure's text: HDAC1, HDAC2, AGO2, MOV10, FMR1, REST, PUM2, TET3, AGA

Caption: A putative mechanism for the interaction between miRNA and the Ago2, Pum2, and REST proteins. Transcription: (i) REST interacts with mSin3A and CoREST, which, in turn, recruits the HDAC complex (HDAC1 and HDAC2). Additionally, CoREST recruits LSD1. The HDACs deacetylate and LSD1 demethylates the lysine residues of the nucleosomal histone core; these events condense the chromatin and limit the accessibility to the DNA, resulting in the inhibition of translation (indicated schematically by an X) []. (ii) REST recruits TET3 and stimulates its hydroxylase activity to form 5hmC. Subsequently, TET3 interacts with histone writers (e.g., NSD3, NSD2, and SETD2) and mediates histone H3 methylation []. This mechanism may be involved in the expression of either miR-212/132 cluster or miR-132 alone. miRNA biogenesis and function: (i) Ago2 interacts with Dicer and TRBP to efficiently catalyze pre-miRNA cleavage; (ii) Pum2 mediates the activity of the RISC complex in neurons [], and, together with RISC and miRNAs, Ago2 participates in gene silencing. Neuronal activity: (i) Under low-activity conditions, Ago2 and its associated RNA-binding proteins (FMR1 and Pum2) suppress protein production by blocking cap-dependent translation. (ii) Following synaptic stimulation, posttranslational modifications of Ago2, FRM1, and Pum2 (?) are involved in the remodeling of the miRISC complex, leading to efficient mRNA translation []. Protein relocalization: (i) P-bodies may regulate local transcription in the synapses by managing miRNA-mediated regulation of mRNA transcription. In the P-bodies, the mRNAs are targeted for storage and/or degradation. Upon synapse activation, a portion of the mRNAs stored in the dendritic P-bodies may reenter the translational pathway []. Phosphorylation of the Ago2 protein (at Ser-387) facilitates its localization to the P-body []. (ii) Stress granules (SGs) are generated in response to stressful environmental conditions and are another reservoir of mRNAs. SGs contain mRNAs, translation initiation factors (e.g., eIF3, eIF4A, and eIF4G), small ribosomal subunits and poly(A) binding protein (PABP) proteins as well as the mRNA decay machinery. OS represses the translation of important neuronal genes and influences Ago2 and Pum2 accumulation in the SGs
Paper: Prolonged Induction of miR-212/132 and REST Expression in Rat Striatum Following Cocaine Self-Administration. Anna Sadakierska-Chudy, et al. Mol Neurobiol. 2017;54(3):2241-2254. PMC5355523, F7
Pathway figure: Putative mechanism for the interaction between miRNA and the Ago2, Pum2, and REST proteins
